Kinetic measurements of one enzymatic reaction
Homo sapiens: alkaline phosphatase (EC 3.1.3.1). Source: Partial purification and some properties of human liver alkaline phosphatase (PMID 945751).
  - forward direction; tissue liver; pH 10, 37 °C; specific enz. activity 6e-05 mol s^-1 g^-1, Km(p-Nitrophenylthymidine phosphate) 0.00058 M
  - forward direction; tissue liver; pH 8.5, 37 °C; Km(p-Nitrophenylthymidine phosphate) 2.09e-05 M, specific enz. activity 5.667e-05 mol s^-1 g^-1
Homo sapiens: alkaline phosphatase (EC 3.1.3.1), ALPI (P09923). Source: Partial purification of human intestinal alkaline phosphatase with affinity chromotography. Some properties and interaction of concanavalin A with alkaline phosphatase (PMID 823966).
  - forward direction; tissue intestine; pH 8.5, 37 °C; Km(p-Nitrophenylthymidine phosphate) 3.85e-05 M, Vmax 7.5e-06 mol s^-1 g^-1
  - forward direction; tissue intestine; pH 10, 37 °C; Vmax 8e-06 mol s^-1 g^-1, Km(p-Nitrophenylthymidine phosphate) 0.00065 M
Homo sapiens: alkylglycerophosphoethanolamine phosphodiesterase (EC 3.1.4.39), ENPP2 (Q13822). Source: Identification of human plasma lysophospholipase D, a lysophosphatidic acid-producing enzyme, as autotaxin, a multifunctional phosphodiesterase (PMID 12176993).
  - forward direction; tissue plasma; rate law Michaelis-Menten; pH 8, 37 °C; Vmax 2.089e-07 ± 6.556e-08 M s^-1, Km(p-Nitrophenylthymidine phosphate) 0.0055 ± 0.0005 M
  - forward direction; tissue liver; rate law Michaelis-Menten; recombinant; pH 8, 37 °C; Vmax 7.958e-07 ± 1.722e-08 M s^-1, Km(p-Nitrophenylthymidine phosphate) 0.00178 ± 7e-05 M
Homo sapiens: alkylglycerophosphoethanolamine phosphodiesterase (EC 3.1.4.39), ENPP2 (Q13822). Source: Inhibition of autotaxin by lysophosphatidic acid and sphingosine 1-phosphate (PMID 15769751).
  - forward direction; rate law Michaelis-Menten; recombinant; pH 8, 37 °C; Km(p-Nitrophenylthymidine phosphate) 0.0009 ± 6e-05 M, concentration(p-Nitrophenylthymidine phosphate) 0 to 0.025 M
  - forward direction; inhibited by 1-Oleoyl-lysophosphatidate
Lactobacillus acidophilus: phosphodiesterase I (EC 3.1.4.1).
  - forward direction; rate law Michaelis-Menten; pH 7.9, 37 °C; Km(p-Nitrophenylthymidine phosphate) 0.006 M, Vmax 0.0004611 mol s^-1 g^-1, concentration(p-Nitrophenylthymidine phosphate) 0 to 0.005 M
Methanocaldococcus jannaschii: phosphodiesterase I (EC 3.1.4.1).
  - forward direction; rate law Michaelis-Menten; recombinant; pH 9.8, 70 °C; concentration(Ni2+) 0.001 M, concentration(p-Nitrophenylthymidine phosphate) 0 to 0.0005 M, kcat/Km(p-Nitrophenylthymidine phosphate) 9.4e+04 M^-1 s^-1, kcat 3.26 ± 0.006 s^-1, concentration(unknown compound) 2e-05 mg/ml, Km(p-Nitrophenylthymidine phosphate) 3.5e-05 ± 3e-06 M
Rattus norvegicus: Acting on ester bonds (EC 3.1), Mpped2 (B1WBP0). Source: Characterization of an evolutionarily conserved metallophosphoesterase that is expressed in the fetal brain and associated with the WAGR syndrome (PMID 19004815).
  - forward direction; tissue fetal brain; cofactor Mn2+
Rattus norvegicus: phosphodiesterase I (EC 3.1.4.1), Enpp1 (Q924C3). Source: Regulation of purified hepatic PC-1 (phosphodiesterase-I/nucleotide pyrophosphatase) by threonine auto(de)phosphorylation and by binding of acidic fibroblast growth factor (PMID 7532398).
  - forward direction; tissue liver; inhibited by 1,4-Dithiothreitol; concentration(p-Nitrophenylthymidine phosphate) 0.0017 M, IC50(Dithiothreitol) 0.0023 ± 0.0004 M
  - forward direction; tissue liver; inhibited by aFGF; rate law Inhibition; pH 9, 37 °C; concentration(p-Nitrophenylthymidine phosphate) 0.0017 M, Ki(aFGF) 1.3e-09 ± 3e-10 M, concentration(unknown compound) 2.9e-11 to 3.7e-09 M, concentration(aFGF) 0 to 3.2e-09 M
  - forward direction; tissue liver; concentration(p-Nitrophenylthymidine phosphate) 0.0017 M, specific enz. activity 0.00685 ± 0.0014 katal g^-1
Rattus norvegicus: alkylglycerophosphoethanolamine phosphodiesterase (EC 3.1.4.39), Enpp2 (Q64610). Source: Autotaxin has lysophospholipase D activity leading to tumor cell growth and motility by lysophosphatidic acid production (PMID 12119361).
  - forward direction; tissue liver; rate law Michaelis-Menten; recombinant; pH 9, 37 °C; Km(p-Nitrophenylthymidine phosphate) 0.0141 M, Vmax 0.0001833 mol s^-1 g^-1
Rattus norvegicus: alkylglycerophosphoethanolamine phosphodiesterase (EC 3.1.4.39), Enpp2 (Q64610). Source: Identification of human plasma lysophospholipase D, a lysophosphatidic acid-producing enzyme, as autotaxin, a multifunctional phosphodiesterase (PMID 12176993).
  - forward direction; tissue liver; rate law Michaelis-Menten; recombinant; pH 8, 37 °C; Km(p-Nitrophenylthymidine phosphate) 0.00363 ± 0.00037 M, Vmax 2.693e-06 ± 8.417e-08 M s^-1
Rattus norvegicus: nucleoside-triphosphate diphosphatase (EC 3.6.1.9).
  - forward direction; rate law Michaelis-Menten; pH 8.9, 25 °C; concentration(unknown compound) 4e-05 mg/ml, Km(p-Nitrophenylthymidine phosphate) 0.0002 M, Vmax 0.002517 mol s^-1 g^-1
  - forward direction; rate law Competitive inhibition; pH 8.9, 25 °C; concentration(unknown compound) 4e-05 mg/ml, Ki(UMP) 0.00026 M, Vmax 0.002517 mol s^-1 g^-1, Km(p-Nitrophenylthymidine phosphate) 0.0002 M
  - forward direction; rate law Competitive inhibition; pH 8.9, 25 °C; Km(p-Nitrophenylthymidine phosphate) 0.0002 M, concentration(unknown compound) 4e-05 mg/ml, Ki(UDPglucose) 0.00018 M, Vmax 0.002517 mol s^-1 g^-1
  - forward direction; rate law Competitive inhibition; pH 8.9, 25 °C; Vmax 0.002517 mol s^-1 g^-1, Ki(alpha,beta-Methylene ATP) 0.00025 M, Km(p-Nitrophenylthymidine phosphate) 0.0002 M, concentration(unknown compound) 4e-05 mg/ml
  - forward direction; rate law Competitive inhibition; pH 8.9, 25 °C; Ki(Adenosine 5'-phosphoramidate) 0.0003 M, Vmax 0.002517 mol s^-1 g^-1, Km(p-Nitrophenylthymidine phosphate) 0.0002 M, concentration(unknown compound) 4e-05 mg/ml
Rattus norvegicus: nucleoside-triphosphate diphosphatase (EC 3.6.1.9). Source: Characterization of a new plasma membrane-associated ecto-5`-phosphodiesterase/nucleotide-pyrophosphatase from rat hepatocarcinoma AS-30D cells (PMID 11579996).
  - forward direction; tissue liver; rate law Michaelis-Menten; pH 9.6, 20 °C; Km(p-Nitrophenylthymidine phosphate) 0.00022 M, concentration(p-Nitrophenylthymidine phosphate) 0.002 M
  - forward direction; tissue hepatoma cell; rate law Michaelis-Menten; pH 9.6, 20 °C; Km(p-Nitrophenylthymidine phosphate) 9.7e-05 M, concentration(p-Nitrophenylthymidine phosphate) 0.002 M
Sus scrofa: nucleoside-triphosphate diphosphatase (EC 3.6.1.9).
  - forward direction; recombinant; pH 7.31, 37 °C; Km(p-Nitrophenylthymidine phosphate) 0.0015 M, Vmax 1.828e-13 M s^-1, concentration(p-Nitrophenylthymidine phosphate) 0.0002 to 0.002 M
  - forward direction; recombinant; pH 9.88, 37 °C; Vmax 3.333e-15 M s^-1, Km(p-Nitrophenylthymidine phosphate) 0.003 M, concentration(p-Nitrophenylthymidine phosphate) 0.0002 to 0.002 M
  - forward direction; recombinant; pH 7.31, 37 °C; Vmax 1.881e-13 M s^-1, Km(p-Nitrophenylthymidine phosphate) 0.00083 M, concentration(p-Nitrophenylthymidine phosphate) 0.0002 to 0.002 M
  - forward direction; recombinant; pH 9.88, 37 °C; concentration(p-Nitrophenylthymidine phosphate) 0.0002 to 0.002 M, Km(p-Nitrophenylthymidine phosphate) 0.00128 M, Vmax 1.506e-13 M s^-1

Reaction: H2O + p-Nitrophenylthymidine phosphate <-> dTMP + p-Nitrophenol (SABIO-RK)